Relations of Homo sapiens PAICS in Comparative Toxicogenomics Database, through Pathway Commons
Pathway Commons computed the links between genes from records about chemicals. Many just mean that two genes share a chemical or a treatment in the cited papers.

PAICS has its expression controlled by INS [PMID 28628672].
PAICS has its state changed by AQP7 [PMID 11972053, 32406909]; AQP9 [PMID 11972053, 19341753, 32406909]; AS3MT [PMID 28537708, 32406909]; CTSL [PMID 23968587, 32406909]; GSTO1 [PMID 16930657, 32406909]; OGA; PNP [PMID 12928150, 19248796, 32406909]; SLCO1B1 [PMID 16479312, 32406909].
PAICS is affected by 1-chloro-2,4-dinitrobenzene [PMID 17374397]; 17beta-estradiol [PMID 19167446, 31614463]; 2,3,7,8-tetrachlorodibenzodioxine [PMID 15328365, 16960034, 19684285]; 2-methylcholine [PMID 21179406]; 3-isobutyl-1-methyl-7H-xanthine [PMID 28628672]; 4,4'-sulfonyldiphenol [PMID 31945527, 34186270]; 4-(ethoxymethylene)-2-phenyloxazol-5-one [PMID 17374397]; 5-fluorouracil [PMID 19219653]; Arsenic [PMID 19818359]; Arsenic Trioxide [PMID 20458559]; Bisphenol B [PMID 34186270]; Enterolactone [PMID 19167446]; FR900359 [PMID 37730182]; N(alpha)-methyl-L-tryptophan [PMID 31054353]; Resveratrol [PMID 19167446]; acrolein [PMID 32699268, 32845096]; all-trans-retinoic acid [PMID 16054129, 21934132, 23724009, 33167477]; alpha-pinene [PMID 32699268]; aristolochic acid A [PMID 33212167]; arsenite(3-) [PMID 32406909]; bis(2-chloroethyl) sulfide [PMID 25102026]; bisphenol A [PMID 21786754, 28628672, 30903817, 31675489, 32145629, 37567409]; bisphenol F [PMID 34186270]; cobalt dichloride [PMID 19320972]; coumarin [PMID 35688186].
PAICS is affected by coumestrol [PMID 19167446]; dexamethasone [PMID 28628672]; diazinon [PMID 22964155]; doxorubicin [PMID 29803840]; enzyme inhibitor [PMID 23301498]; ethyl methanesulfonate [PMID 23649840]; eugenol [PMID 17374397]; formaldehyde [PMID 23649840]; genistein [PMID 22228119]; hexadecanoic acid [PMID 28073184]; hydroquinone [PMID 31256213]; indometacin [PMID 28628672]; ivermectin [PMID 32959892]; lead(0) [PMID 28903495]; menadione [PMID 20044591]; methyl methanesulfonate [PMID 23649840]; nickel atom [PMID 23195993, 25583101]; oxaliplatin [PMID 17762391]; ozone [PMID 32699268, 32845096]; quinoline [PMID 18645022]; ribonucleotide; rotenone [PMID 33512557]; troglitazone [PMID 19140230]; urethane [PMID 28818685]; volatile organic compound [PMID 32699268].
PAICS is in a complex with G3BP1.